a peptidoglycan internal segment (mycobacteria) (cpd44916) in ModelSEED biochemistry

formula C80H124N16O43R2, charge -4; SMILES *O[C@@H]1O[C@H](CO)[C@@H](O[C@@H]2O[C@H](CO)[C@@H](O[C@@H]3O[C@H](CO)[C@@H](O[C@@H]4O[C@H](CO)[C@@H](O*)[C@H](O)[C@H]4NC(C)=O)[C@H](O[C@H](C)C(=O)N[C@@H](C)C(=O)N[C@H](CCC(=O)N[C@@H](CCC[C@@H]([NH3+])C(=O)[O-])C(=O)N[C@H](C)C(=O)N[C@H](C)C(=O)[O-])C(=O)[O-])[C@H]3NC(C)=O)[C@H](O)[C@H]2NC(C)=O)[C@H](O[C@H](C)C(=O)N[C@@H](C)C(=O)N[C@H](CCC(=O)N[C@@H](CCC[C@@H]([NH3+])C(=O)[O-])C(=O)N[C@H](C)C(=O)N[C@H](C)C(=O)[O-])C(=O)[O-])[C@H]1NC(C)=O

MetaCyc CPD-24795

Consumed in:
- 3 H2O + a peptidoglycan internal segment (mycobacteria) + a nascent peptidoglycan (mycobacteria) <=> 4 D-Alanine + a peptidoglycan with D,D cross-links  (mycobacteria) (rxn57353)
- 3 H2O + a peptidoglycan internal segment (mycobacteria) + a nascent peptidoglycan (mycobacteria) <=> 4 D-Alanine + a peptidoglycan with L,D cross-links  (mycobacteria) (rxn60284)